Methylazoxymethanol acetate
KEGG compound C19258

Properties
  Formula: C4H8N2O3
  Exact mass: 132.0535
  Mol weight: 132.12

Cross-references
  CAS: 592-62-1
  PubChem: 124489930
